A drug

[Properties]
Formula: C379H623N127O118
Exact mass: 8841.6653
Mol weight: 8846.79

[Efficacy]
Growth hormone secretagogue receptor (GHSR) agonist

[Targets]
GHSR

[Pathways of the targets]
Neuroactive ligand-receptor interaction (hsa04080)

Name of this drug: Rismorelin porcine (USAN)
KEGG drug D05734

[Classification]
Target-based classification of drugs > G Protein-coupled receptors > Rhodopsin family > Ghrelin > GHSR

[Comment]
porcine growth hormone release-stimulating peptide

[Cross-references]
CAS: 146706-68-5
PubChem: 47207395
